# gamma-Carotene <=> 1',2'-Dihydrochlorobactene
KEGG reaction R07542

Equation
gamma-Carotene <=> 1',2'-Dihydrochlorobactene

Compounds
gamma-Carotene (C05435, C40H56)
1',2'-Dihydrochlorobactene (C15910, C40H54)

Substrate-product pairs
gamma-Carotene / 1',2'-Dihydrochlorobactene (RC01966)

Comment
multi-step reaction
incomplete reaction (unidentified donor)
